Organism: Homo sapiens
Category: Metabolite Pathway / Metabolic

Reactions
1. Ethanolamine + Adenosine triphosphate => Adenosine diphosphate + Hydrogen Ion + O-Phosphoethanolamine; catalyst: Choline kinase alpha (CHKA); EC 2.7.1.82
2. Cytidine triphosphate + O-Phosphoethanolamine => CDP-Ethanolamine + Pyrophosphate; catalyst: Ethanolamine-phosphate cytidylyltransferase (PCYT2); EC 2.7.7.14
3. CDP-Ethanolamine + DG(13D5/9D3/0:0) => Cytidine monophosphate + PE(13D5/9D3); catalyst: Choline/ethanolaminephosphotransferase 1 (CEPT1)
4. PC(13D5/9D3) + L-Serine => Choline + PS(13D5/9D3); catalyst: Phosphatidylserine synthase 1 (PTDSS1); EC 2.7.8.-
5. PS(13D5/9D3) => PE(13D5/9D3) + Carbon dioxide; catalyst: Phosphatidylserine decarboxylase proenzyme (PISD)

Linked pathways
Phosphatidylcholine Biosynthesis via PC(13D5/9D3)

Proteins
Phosphatidylserine synthase 1 (PTDSS1, P48651); Phosphatidylserine decarboxylase proenzyme (PISD, Q9UG56); Ethanolamine-phosphate cytidylyltransferase (PCYT2, Q99447); Choline/ethanolaminephosphotransferase 1 (CEPT1, Q9Y6K0); Choline kinase alpha (CHKA, P35790)

Metabolites
Adenosine diphosphate; Adenosine triphosphate; CDP-Ethanolamine; Carbon dioxide; Choline; Cytidine monophosphate; Cytidine triphosphate; DG(13D5/9D3/0:0); Ethanolamine; Hydrogen Ion; L-Serine; O-Phosphoethanolamine; PC(13D5/9D3); PE(13D5/9D3); PS(13D5/9D3); Pyrophosphate

Summary
Phosphatidylethanolamines (PE) are a class of phospholipids that incorporate a phosphoric acid headgroup into a diacylglycerol backbone. They are the second most abundant phospholipid in eukaryotic cell membranes, and contrary to phosphatidylcholine, it is concentrated with phosphatidylserine in the cell membrane's inner leaflet. In Homo sapiens, there exist two phosphatidylethanolamine biosynthesis pathways. In the visualization, all enzymes that are dark green in colour are membrane-localized. The first pathway synthesizes phosphatidylethanolamine from ethanolamine via the Kennedy pathway. First, the cytosol-localized enzyme choline/ethanolamine kinase catalyzes the conversion of choline into phosphocholine. Second, choline-phosphate cytidylyltransferase, localized to the endoplasmic reticulum membrane, catalyzes the conversion of phosphocholine to CDP-choline. Last, choline/ethanolaminephosphotransferase catalyzes phosphatidylcholine biosynthesis from CDP-choline. It requires either magnesium or manganese ions as cofactors. Phosphatidylethanolamine is also synthesized from phosphatidylserine at the mitochondrial inner membrane by phosphatidylserine decarboxylase. Phosphatidylserine, itself, is synthesized using a base-exchange reaction with phosphatidylcholine. This reaction is catalyzed by phosphatidylserine synthase which is located in the endoplasmic reticulum membrane.

References
PMID 22791820, PMID 10893425, PMID 19915674, PMID 1618328, PMID 16554811, PMID 15489334, PMID 9083101, PMID 14702039

Pathway: Phosphatidylethanolamine Biosynthesis PE(13D5/9D3) (SMP0030343, PW031225)